neuropeptide K
Type: peptide

Targets:
1. NK1 receptor [TACR1] (agonist, full agonist; pIC50 6.4-6.5; human; PMID 8702757)
2. NK2 receptor (agonist; pEC50 8.8; guinea pig; PMID 1311427)